MNXR173026: (R)-mandelonitrile lyase

Reaction: mandelonitrile (MNXM1106178) = cyanide (MNXM1107738) + H(+) (MNXM1) + benzaldehyde (MNXM371)
Mass and charge balanced.
EC numbers: 4.1.2.10 ((R)-mandelonitrile lyase); 4.1.2.11 (hydroxymandelonitrile lyase); 4.1.2.47 ((S)-hydroxynitrile lyase)

The same reaction in each source database:
- SABIO-RK 1865: Mandelonitrile = Benzaldehyde + Cyanide
